Flame Retardants
Gobiocypris rarus, Comparative Toxicogenomics Database, MeSH D005411

Flame Retardants results in increased expression of mRNA:
- DIO2, SLC5A5, SPATA17, SPATA4, THRAA, TTR (PMID 21901812)

Flame Retardants affects the expression of mRNA:
- SLC5A5 (PMID 21901812)
